Organism: Mycosarcoma maydis (Corn smut fungus) (Ustilago maydis)

Sub-pathway: sulfite from sulfate
Step 1 of 3: Sulfate adenylyltransferase, gene MET3, UniProt Q4P460, EC 2.7.7.4
  sulfate + ATP + H(+) = adenosine 5'-phosphosulfate + diphosphate [RHEA:18133]
  Regulation: Allosterically inhibited by 3'-phosphoadenosine 5'-phosphosulfate (PAPS).
  Location: Cytoplasm
  Evidence for the pathway: by sequence model

Pathway: hydrogen sulfide biosynthesis (sulfur metabolism) in Mycosarcoma maydis (Corn smut fungus) (Ustilago maydis).
